regulation of ck1/cdk5 by type 1 glutamate receptors
Signed pathway graph from BioCarta. Organism: Homo sapiens.
Genes (11): ADCY1, CALM3, CDK5, CSNK1D, GRK2, GRM1, PLCB1, PPP1CA, PPP1R1B, PPP2R5D, PPP3CA

- Dopamine activates or gives rise to (+) dopamine/D2/GRK2/NCS-1
- G-alpha-s/GTP is a complex of D1/g-alpha-s/g-beta/g-gamma/GDP, Dopamine
- G-alpha-s/GTP activates or gives rise to (+) ADCY1
- ADCY1 activates or gives rise to (+) cAMP
- dopamine/D1/g-beta/g-gamma is a complex of D1/g-alpha-s/g-beta/g-gamma/GDP, Dopamine
- PIP2 activates or gives rise to (+) IP3; DAG
- IP3 activates or gives rise to (+) Ca2+
- ATP activates or gives rise to (+) cAMP
- cAMP activates or gives rise to (+) PKA
- PKA activates or gives rise to (+) PPP1R1B; Ca2+; PPP2R5D
- D2/GRK2/NCS-1 activates or gives rise to (+) dopamine/D2/GRK2/NCS-1
- dopamine/D2/GRK2/NCS-1 activates or gives rise to (+) Ca2+
- Ca2+ activates or gives rise to (+) CSNK1D
- CaM/Ca ++ is a complex of CaM, Ca2+
- CaM/Ca ++ activates or gives rise to (+) PPP3CA
- PPP3CA activates or gives rise to (+) PPP1R1B
- DHPG/mGLUR1 is a complex of GRM1, DHPG
- DHPG/mGLUR1 activates or gives rise to (+) PLCB1
- PLCB1 activates or gives rise to (+) DAG
- IC261 activates or gives rise to (+) CSNK1D
- CSNK1D activates or gives rise to (+) PPP1R1B; p35/CDK5
- p35/CDK5 activates or gives rise to (+) PPP1R1B
- butyrolactone inhibits (-) PPP1R1B
- PPP1R1B activates or gives rise to (+) PPP1CA
- PPP1R1B inhibits (-) PPP2R5D
- PPP2R5D activates or gives rise to (+) PPP1R1B